Kinetic measurements of one enzymatic reaction
Brassica napus: diacylglycerol O-acyltransferase (EC 2.3.1.20). Source: Transgenic increases in seed oil content are associated with the differential expression of novel Brassica-specific transcripts (PMID 19099582).
  reverse direction; tissue seed

Reaction: Coenzyme A + Triacylglycerol <-> Acyl-CoA + 1,2-Diacyl-sn-glycerol (SABIO-RK)